EC 3.1.16.1: spleen exonuclease (BRENDA) (part 2 of 2)
Reaction: exonucleolytic cleavage in the 5'- to 3'-direction to yield nucleoside 3'-phosphates

Protein in Plasmodium yoelii: FEN1 (Q7RME3) [Casta 2008]
Substrates and products in Plasmodium yoelii: Flap34endo + H2O -> ? [Casta 2008]
Metals and ions in Plasmodium yoelii: Mg2+ (yields the highest activity for FEN-1) [Casta 2008]; Ni2+ or Mn2+ does not have a pronounced stimulatory effect [Casta 2008]
KM in Plasmodium yoelii: 0.0000066 mM for Flap34endo [Casta 2008]
kcat in Plasmodium yoelii: 4.9 s-1 for Flap34endo [Casta 2008]
Molecular weight in Plasmodium yoelii: 54500 Da (sequence analysis) [Casta 2008]
Cloning in Plasmodium yoelii: HIS6 tagged gene subcloned into pET24d(+) and expressed in Escherichia coli BL21(DE3)CodonPlus-RIL [Casta 2008]
Purification in Plasmodium yoelii: by cation exchange column and on Ni-NTA column [Casta 2008]
Application in Plasmodium yoelii: Plasmodium FEN-1s have enzymatic activities similar to other species but contain extended C-termini and a more internally located proliferating cell nuclear antigen-binding site. FEN-1 homologs exhibit both endonuclease and exonuclease activities in vitro [Casta 2008]
Names used in Plasmodium yoelii: FEN-1 [Casta 2008]; flap endonuclease-1 [Casta 2008]

Protein in Saccharomyces cerevisiae: studied in [Choudhury 2007]
Substrates and products in Saccharomyces cerevisiae: DNA + H2O -> deoxyribonucleoside 3'-phosphates (Trm2p displays 5' to 3' exonuclease activity on double-strand DNA, and endonuclease activity on single-strand DNA) [Choudhury 2007]
Inhibitors (-) in Saccharomyces cerevisiae: Pentamidine (endo-exonuclease inhibitor, inhibits DNase activity of CBP-Trm2p) [Choudhury 2007]
Variants in Saccharomyces cerevisiae: Trm2p(ctdelta76aa), lacks 76 amino acids at the C-terminus, retains nuclease activities but not the methyl transferase activity. Trm2(delta232-1920nt) mutant, contains only the first 231 nucleotides of the TRM2 gene, displays low sensitivity to methyl methane sulfonate and suppresses the methyl methane sulfonate sensitivity of rad52 mutants in trm2(delta232-1920nt)rad52 double mutants. Trm2 exo1 double mutants are synergistically more sensitive to methyl methane sulfonate and ionizing radiation than either of the single mutant. The ku80trm2(deltaD232-1920nt) double mutant displays much higher methyl methane sulfonate sensitivity than either of the single mutant alone. The trm2 (delta232-1920nt) single mutant conferrs only a very slight sensitivity to gamma irradiation, while the trm2(delta232-1920nt)exo1 double mutant exhibits 1.7-2.2fold higher sensitivity relative to trm2(delta232-1920nt) mutant [Choudhury 2007]
Cloning in Saccharomyces cerevisiae: Escherichia coli BL21-Gold DE3 transformed with the plasmid pCBP-TRM2 and pCBP-DTRM2(ctdelta1689-1920nt), also cloned into a GFP vector bearing a GAL1::GFP transcriptional fusion [Choudhury 2007]
Purification in Saccharomyces cerevisiae: by calmodulin affinity chromatography [Choudhury 2007]
Application in Saccharomyces cerevisiae: important role for TRM2 in DNA repair with a potential involvement of its nuclease function in homologous recombination based repair of DNA double-strand breaks, plays no role in the nucleotide excision repair and/or base excision repair pathways [Choudhury 2007]
Names used in Saccharomyces cerevisiae: Trm2p [Choudhury 2007]

Protein in Sulfurisphaera tokodaii: gene nurA [Wei 2008]
Natural substrates and products in Sulfurisphaera tokodaii: NurA may function closely together with SSB in DNA transactions in archaea [Wei 2008]
Substrates and products in Sulfurisphaera tokodaii: NurA has ssDNA endonuclease, 5'-3' ssDNA exonuclease, and 5'-3' dsDNA exonuclease activities, overview. NurA is closely linked to Mre11 and Rad50 homologues, it interacts with single-stranded DNA-binding protein, StoSSB, from the hyperthermophilic archaeon Sulfolobus tokodaii, determination by pull-down assay using Ni-NTA agarose beads and MALDI-TOF mass spectrometry, and yeast two-hybrid and co-immunoprecipitation analysis, overview. Substrates are 34-bp dsDNA and M13mp18 ssDNA [Wei 2008]
Metals and ions in Sulfurisphaera tokodaii: Mg2+ [Wei 2008]
Inhibitors (-) in Sulfurisphaera tokodaii: single-stranded DNA-binding protein (i.e. StoSSB, from the hyperthermophilic archaeon Sulfolobus tokodaii, StoSSB inhibits the exonuclease activity of StoNurA on ssDNA and dsDNA) [Wei 2008]
pH optimum in Sulfurisphaera tokodaii: 8 (assay at) [Wei 2008]
Temperature optimum in Sulfurisphaera tokodaii: 22 °C (assay at room temperature) [Wei 2008]
Cloning in Sulfurisphaera tokodaii: gene nurA, DNA and amino acid sequence determination and analysis, the nurA gene is arranged in an operon-like structure with mre11, rad50, and herA genes, expression with StoSSB in the two-hybrid system in yeast AH109 [Wei 2008]

Protein in Plasmodium falciparum FCR-3/C5: FEN1 (Q9GZ01) [Casta 2008]
Substrates and products in Plasmodium falciparum FCR-3/C5: DNA + H2O -> deoxyribonucleoside 3'-phosphate + ? [Casta 2008]; Flap34endo + H2O -> ? [Casta 2008]

References:
[Casta 2008] Casta, L.J.; Buguliskis, J.S.; Matsumoto, Y.; Taraschi, T.F. Expression and biochemical characterization of the Plasmodium falciparum DNA repair enzyme, flap endonuclease-1 (PfFEN-1) (2008), Mol. Biochem. Parasitol., 157, 1-12.
[Choudhury 2007] Choudhury, S.A.; Asefa, B.; Webb, A.; Ramotar, D.; Chow, T.Y. Functional and genetic analysis of the Saccharomyces cerevisiae RNC1/TRM2: evidences for its involvement in DNA double-strand break repair (2007), Mol. Cell. Biochem., 300, 215-226.
[Wei 2008] Wei, T.; Zhang, S.; Zhu, S.; Sheng, D.; Ni, J.; Shen, Y. Physical and functional interaction between archaeal single-stranded DNA-binding protein and the 5'-3' nuclease NurA (2008), Biochem. Biophys. Res. Commun., 367, 523-529.